KIRREL1: pathway-derived functional interactions
Reactome functional interaction network. Organism: Homo sapiens.

- KIRREL1 acts on [activation, inhibition, same complex, shared input] FYN.
- KIRREL1 acts on [activation] TRPC6.
- KIRREL1 is functionally linked, without direction, to [same complex, shared input] ACTN1, ACTN2, ACTN3, ACTN4, ARRB2, CASK, CD2AP, F2RL2, GRB2, IQGAP1, MAGI2, NCK1, NCK2, NPHS1, NPHS2, PARD6A, PIK3CA, PIK3CB, PIK3R1, PIK3R2, PLCG1, PRKCI, PRKCZ, SPTAN1, SPTBN1, TJP1, WASL.